# PCSK7
Organism: Homo sapiens
Identifier: Q16549
Protein name: Proprotein convertase subtilisin/kexin type 7

Regulation collected from pathway and interaction resources:
- FAM20C (Extracellular serine/threonine protein kinase FAM20C) acts on PCSK7 [PhosphoSite, REACH, Sparser; PMID 31945259, 33759783]
- MYC (Myc proto-oncogene protein) inhibits PCSK7 [SPIKE; PMID 17093053]
- AR (Androgen receptor) regulates transcription of PCSK7 [HTRIdb; PMID 20610535]
- Phosphorylation at Ser505 by FAM20C [PhosphoSite, REACH, Sparser; PMID 33759783]

Intercellular roles and location: intracellular, receptor, transmembrane, transmembrane predicted